Simplified version of monoterpene indole alkaloids (MIAs) biosynthetic pathway in C
Terpene Moiety Enhancement by Overexpression of Geranyl(geranyl) Diphosphate Synthase and Geraniol Synthase Elevates Monomeric and Dimeric Monoterpene Indole Alkaloids in Transgenic Catharanthus roseus. Sarma R. Kumar, et al. Front Plant Sci. 2018;9:942. PMC6043680, F1

Simplified version of monoterpene indole alkaloids (MIAs) biosynthetic pathway in C. roseus. Full and dashed arrows indicate single and multiple enzymatic steps, respectively. The genes used to generate transgenic plants, geranyl(geranyl) diphosphate synthase [G(G)PPS] and geraniol synthase (GES), are boxed. Structures of analyzed metabolites in this study are shown in gray highlighted boxes. DMAPP, dimethylallyl diphosphate; G8O, geraniol-10-hydroxylase/8-oxidase; GPP, geranyl diphosphate; IPP, isopentenyl diphosphate; PRX1, peroxidase 1; SLS, secologanin synthase; STR, strictosidine synthase; TDC, tryptophan decarboxylase.
